Steroid biosynthetic pathway in the normal human adrenal gland
Management of Endocrine Manifestations and the Use of Mitotane As a Chemotherapeutic Agent for Adrenocortical Carcinoma. Irina Veytsman, et al. J Clin Oncol. 2009 Sep 20;27(27):4619-4629. PMC2754909, F1

Steroid biosynthetic pathway in the normal human adrenal gland. Enzymes required for steroidogenesis are drug treatment targets.
